Reaction: Poly(alpha-L-guluronate-1,4-beta-D-mannuronate) <-> 4-Deoxy-alpha-L-erythro-hex-4-enopyranuronate monosaccharide + Poly(alpha-L-guluronate-1,4-beta-D-mannuronate) (SABIO-RK)

Stenotrophomonas maltophilia: enzyme (EC 4.2.2.26).
  Poly(alpha-L-guluronate-1,4-beta-D-mannuronate) => 4-Deoxy-alpha-L-erythro-hex-4-enopyranuronate monosaccharide + Poly(alpha-L-guluronate-1,4-beta-D-mannuronate); rate law Michaelis-Menten; recombinant; pH 8.5, 25 °C; Km(Poly(alpha-L-guluronate-1,4-beta-D-mannuronate)) 0.00057 M, concentration(unknown compound) 0.01 mg/ml, concentration(Poly(alpha-L-guluronate-1,4-beta-D-mannuronate)) 0.0078 to 4 mg/ml, kcat/Km(Poly(alpha-L-guluronate-1,4-beta-D-mannuronate)) 38.7, kcat 22.2 s^-1